Organism: Escherichia coli K-12
EC: 1.5.1.3

## Reactions catalysed
7,8-dihydrofolate monoglutamate + Hydrogen Ion + NADPH => NADP + Tetrahydrofolic acid
Dihydromethysticin + NADPH + Hydrogen Ion => Tetrahydromonapterin + NADP

## Function
Involved in oxidoreductase activity. Catalyzes the reduction of dihydrofolate to tetrahydrofolate.

Enzyme or complex: dihydromonapterin reductase / dihydrofolate reductase (Dihydrofolate reductase folM, folM, UniProt P0AFS3)